Enzyme: BRSK2
Species: Rattus norvegicus
Database: iPTMnet
Note: the organism is that of the substrates

Substrates (phosphorylation sites) (1):
- Pak1 (p21 (RAC1) activated kinase 1): T422 (UniProt); PMID 22669945
